RSAD2 (radical S-adenosyl methionine domain containing 2)
Signalling relations curated in SPIKE. Organism: Homo sapiens.

Upstream: ISGF3 activates (+) RSAD2 by transcription regulation [Severa 2006, PMID 16849320]